MNXR113398: L-lysine carboxy-aminomethylmutase

Reaction: L-lysine (MNXM1364268) = (3R)-3-methyl-D-ornithine (MNXM31057)
Mass and charge balanced.
Compounds:
- L-lysine (MNXM1364268; chebi:32551), C6H15N2O2, charge 1, SMILES [NH3+]CCCC[C@H]([NH3+])C(=O)[O-]
- (3R)-3-methyl-D-ornithine (MNXM31057; chebi:64642), C6H15N2O2, charge 1, SMILES C[C@H](CC[NH3+])[C@@H]([NH3+])C(=O)[O-]
EC numbers: 5.4.99.58 (methylornithine synthase)

The same reaction in each source database:
- KEGG R10010 (L-lysine carboxy-aminomethylmutase): L-Lysine <=> (2R,3R)-3-Methylornithine
- MetaCyc RXN-13074 (lysine mutase): L-lysine => (3R)-3-methyl-D-ornithine
- Rhea 32759: L-lysine = (3R)-3-methyl-D-ornithine
- ModelSEED rxn19159 ((2R,3R)-3-methylornithine synthase; L-lysine carboxy-aminomethylmutase; RXN-13074.c; lysine mutase): L-Lysine = (2R,3R)-3-methylornithine
